Organism: Methanocella arvoryzae (strain DSM 22066 / NBRC 105507 / MRE50)

Member: 5-amino-6-(D-ribitylamino)uracil--L-tyrosine 4-hydroxyphenyl transferase, gene cofH (UNCMA_22930), UniProt Q0W6V4, EC 2.5.1.147
  5-amino-6-(D-ribitylamino)uracil + L-tyrosine + S-adenosyl-L-methionine = 5-amino-5-(4-hydroxybenzyl)-6-(D-ribitylimino)-5,6-dihydrouracil + 2-iminoacetate + 5'-deoxyadenosine + L-methionine + H(+) [RHEA:55200]
  Cofactors: [4Fe-4S] cluster
  Evidence for the pathway: by sequence model

Pathway: coenzyme F0 biosynthesis (cofactor biosynthesis) in Methanocella arvoryzae (strain DSM 22066 / NBRC 105507 / MRE50).
